Caption: (A) The overall pathway scheme of electron transport chain in engineered mutants with heterologous gene expression for synthesis of reduced compounds. The redox cofactor NADH is generated by glycolysis and TCA cycle and consumed by electron transport chain under aerobic conditions. The intracellular NADH can be accumulated when the activity of electron transport chain was inactivated despite aerobic conditions. The two NADH dehydrogenases (Nuo and Ndh) and two terminal oxidases (Cyo and Cyd) were removed in combinations, and expression of quinone synthesis pathway (ubiE) was modulated in this study, resulting in the construction of seven ETC mutants. The heterologous pathways were expressed using the electron transport chain inactivated mutants as host strains to produce reduced compounds. The overexpressed heterologous genes are marked in blue (budB, acetolactate synthase; budA, acetolactate decarboxylase; budC, acetoin reductase; ilvC, ketol‐acid reductoisomerase; ilvD, dihydroxyacid dehydratase; kivD, α‐ketoisovalerate decarboxylase; and adhA, alcohol dehydrogenase). The required cofactors for synthesis of reduced compounds such as 2,3‐butanediol and isobutanol are marked in red. Several metabolites were written in abbreviation (2,3‐DIV, 2,3‐dihydroxyisovalerate; KIV, 2‐ketoisovalerate; UQ, Ubiquinone; and MK, Menaquinone). (B) Modification of ubiE 5′‐UTR using CRISPR/Cas system. The expression levels of UbiE in wild‐type strain were predicted and synthetic UTR sequences which are expected to have lower expression levels were designed by UTR designer. The RBS of ubiE was replaced using CRISPR/Cas9 guided cleavage followed by the repair of the broken DNA via homologous recombination. As a result, three engineered strains were constructed (UbiE117, UbiE86 and UbiE26).
Paper: Improved production of 2,3‐butanediol and isobutanol by engineering electron transport chain in Escherichia coli . Hwi‐Min Jung, et al. Microb Biotechnol. 2021 Jan;14(1):213-226. PMC7888471, F1
Pathway figure: The overall pathway scheme of electron transport chain in engineered mutants with heterologous gene expression for synthesis of reduced compounds
